Causal activity model. Organism: Mus musculus.

1. activity of Pcdha9 [mutant phenotype: PMID 34888534]
   is causally upstream of or within heart development [mutant phenotype: PMID 34888534]
2. activity of Pcdha9 [direct assay: PMID 34888534]
   occurs in: aortic smooth muscle cell [PMID 34888534]
3. activity of Pcdha9 [direct assay: PMID 34888534]
   occurs in: cell-cell contact zone [PMID 34888534]
4. activity of Pcdha9 [direct assay: PMID 34888534]
   occurs in: endocardial cushion [PMID 34888534]
5. activity of Pcdha8 [sequence similarity: PMID 34888534]
   is causally upstream of or within heart development [sequence similarity: PMID 34888534]
6. activity of Pcdha9 [mutant phenotype: PMID 34888534]
   is causally upstream of or within gene expression [mutant phenotype: PMID 34888534]
7. activity of Pcdha9 [mutant phenotype: PMID 34888534]
   is causally upstream of or within aortic valve development [mutant phenotype: PMID 34888534]
Other statements:
- Pcdha9
- aortic smooth muscle cell
- cell-cell contact zone
- endocardial cushion
- heart development
- molecular_function

Gene products: Pcdha8, Pcdha9

Model: Pcdha9, Pcdha8 mouse PMID:34888534